Alternate Carbon in Escherichia coli NA114
Subsystem of iECNA114_1301, a genome-scale metabolic model of Escherichia coli NA114. It holds 2 reactions and 1 gene.
The model file names no subsystems; reactions are grouped by the subsystem or pathway that their identifiers have in BiGG, VMH, KEGG or MetaCyc, so a group may be only a fragment of its pathway.

1. Aconitate isomerase (spontaneous), EC 5.3.3.7
   Trans-Aconitate ⇌ Cis-Aconitate  (cytosol)
   Genes: none (spontaneous)

2. Trans-aconitate methyltransferase, EC 2.1.1.144
   Trans-Aconitate + S-Adenosyl-L-methionine → E-3-carboxy-2-pentenedioate 6-methyl ester + S-Adenosyl-L-homocysteine  (cytosol)
   Genes: ECNA114_1602